A human disease entry

Genes
- (ATD2) IFT80 (intraflagellar transport 80)
- (ATD3) DYNC2H1 (dynein cytoplasmic 2 heavy chain 1)
- (ATD4) TTC21B (tetratricopeptide repeat domain 21B)
- (ATD5) WDR19 (WD repeat domain 19)

The disease described above: Asphyxiating thoracic dystrophy
KEGG disease H00751
Category: Congenital malformation

Asphyxiating thoracic dystrophy (ATD) is a rare osteochondrodysplasia with characteristic skeletal abnormalities as well as the involvement of kidneys, liver, pancreas and eyes. Patients have proximal cervical stenosis and severe respiratory insufficiency due to the skeletal abnormalities such as narrow thorax and short ribs.

Parent group
- Short-rib thoracic dysplasia

Subgroups
- Jeune syndrome

Classification
- Human diseases in ICD-11 classification > 20 Developmental anomalies > Multiple developmental anomalies or syndromes > LD24  Syndromes with skeletal anomalies as a major feature

Cross-references
- ICD-11: LD24.B1
- MeSH: C566982
- OMIM: 611263 613091 613819 614376

References
- Campbell RM Jr. Spine deformities in rare congenital syndromes: clinical issues. Spine (Phila Pa 1976) 34:1815-27 (2009) PMID:19644333 [descritpion]
- Keppler-Noreuil KM et al. Clinical insights gained from eight new cases and review of reported cases with Jeune syndrome (asphyxiating thoracic dystrophy). Am J Med Genet A 155A:1021-32 (2011) PMID:21465651 [descritpion]
- Beales PL et al. IFT80, which encodes a conserved intraflagellar transport protein, is mutated in Jeune asphyxiating thoracic dystrophy. Nat Genet 39:727-9 (2007) PMID:17468754 [IFT80]
- Dagoneau N et al. DYNC2H1 mutations cause asphyxiating thoracic dystrophy and short rib-polydactyly syndrome, type III. Am J Hum Genet 84:706-11 (2009) PMID:19442771 [DYNC2H1]
- Davis EE et al. TTC21B contributes both causal and modifying alleles across the ciliopathy spectrum. Nat Genet 43:189-96 (2011) PMID:21258341 [TTC21B]
- Bredrup C et al. Ciliopathies with Skeletal Anomalies and Renal Insufficiency due to Mutations in the IFT-A Gene WDR19. Am J Hum Genet 89:634-43 (2011) PMID:22019273 [WDR19]
